A KEGG ortholog group

Reactions catalysed
* UDP-2-acetamido-2,6-dideoxy-beta-L-talose <=> UDP-N-acetyl-beta-L-fucosamine (R10676)

Pathways
* O-Antigen nucleotide sugar biosynthesis (map00541)
* Metabolic pathways (map01100)
* Biosynthesis of nucleotide sugars (map01250)

Modules
* UDP-L-FucNAc biosynthesis, UDP-GlcNAc => UDP-L-FucNAc (M00923)

Functional classification
* Enzymes > 5. Isomerases > 5.1  Racemases and epimerases > 5.1.3  Acting on carbohydrates and derivatives > 5.1.3.28  this ortholog

The ortholog described above: UDP-N-acetyl-L-fucosamine synthase
KEGG ortholog K24258
Symbol: wbjD
EC: 5.1.3.28

Cross-references
* COG: COG0381

References
* Kneidinger B et al. Three highly conserved proteins catalyze the conversion of UDP-N-acetyl-D-glucosamine to precursors for the biosynthesis of O antigen in Pseudomonas aeruginosa O11 and capsule in Staphylococcus aureus type 5. Implications for the UDP-N-acetyl-L-fucosamine biosynthetic pathway. J Biol Chem 278:3615-27 (2003) doi:10.1074/jbc.M203867200
